Caption: Regulation networks involving microRNAs functioning in grain size and grain weight. Normal arrows indicate the enhanced or positive regulation, and the block arrows indicate down-regulation, or negative regulation. The solid lines represent interactions supported by scientific evidence, and the dotted lines represent hypothetical associations. Yellow indicates the proteins that are involved in microRNA signaling pathways. Blue indicates the involvement of ubiquitin-mediated proteasome degradation, and green colored boxes represent the phytohormone pathway.
Paper: Genetic and Molecular Factors Determining Grain Weight in Rice. Ke Chen, et al. Front Plant Sci. 2021;12:605799. PMC8313227, F3
Pathway figure: Genetic and Molecular Factors Determining Grain Weight in Rice
